Enzyme: RNA 5'-3' helicase
EC 5.6.2.5
Class: Isomerases > Isomerases altering macromolecular conformation > Enzymes altering nucleic acid conformation
Systematic name: RNA 5'-3' helicase (ATP-hydrolysing)
Also called: corona virus helicase nsP13; MOV10; Moloney leukemia virus 10; UPF1; sen1+

[Reaction]
  n ATP + n H2O + wound RNA = n ADP + n phosphate + unwound RNA

[Substrates]
  ATP; H2O; wound RNA

[Products]
  ADP; phosphate; unwound RNA

[Comment]
  RNA helicases, which participate in nearly all aspects of RNA metabolism, utilize the energy from ATP hydrolysis to unwind RNA. The engine core of helicases is usually made of a pair of RecA-like domains that form an NTP binding cleft at their interface. Changes in the chemical state of the NTP binding cleft (binding of the NTP or its hydrolysis products) alter the relative positions of the RecA-like domains and nucleic acid-binding domains, creating structural motions that disrupt the pairing of the nucleic acid, causing separation and unwinding. Most RNA helicases utilize a mechanism known as canonical duplex unwinding, in which the helicase binds to a single stranded region adjacent to the duplex and then translocates along the bound strand with defined directionality, displacing the complementary strand. Most of these helicases proceed 3' to 5' (type A polarity - cf. EC 5.6.2.6, RNA 3'-5' helicase), but some proceed 5' to 3' (type B polarity), and some are able to catalyse unwinding in either direction [1,4]. Most canonically operating helicases require substrates with single stranded regions in a defined orientation (polarity) with respect to the duplex. A different class of RNA helicases, EC 5.6.2.7, DEAD-box RNA helicase, use a different mechanism and unwind short stretches of RNA with no translocation.

[Orthologs]
  Ras GTPase-activating protein-binding protein 1 (G3BP1, K17265): human G3BP1
  ATP-dependent RNA/DNA helicase IGHMBP2 (IGHMBP2, K19036): human IGHMBP2
  helicase MOV-10 (MOV10, K18422): human MOV10; Arabidopsis SDE3
  RNA helicase MOV10L1 (MOV10L1, K13983): human MOV10L1
  Alphatetraviridae methyltransferase/helicase/RNA-directed RNA polymerase (RdRp, K26394)
  helicase required for RNAi-mediated heterochromatin assembly 1 (HRR1, K11701)
  ATP-dependent RNA helicase TDRD12 (TDRD12, K18409): human TDRD12
  ATP-dependent RNA helicase TDRD9 (TDRD9, K18408): human TDRD9
  SARS coronavirus helicase (nsp13, K25022)
  regulator of nonsense transcripts 1 (UPF1, RENT1, K14326): human UPF1; budding yeast NAM7; Arabidopsis LBA1
  ATP-dependent RNA/DNA helicase, senataxin (SETX, ALS4, K10706): human SETX; budding yeast SEN1; Arabidopsis AT2G19120, AT4G30100

[History]
  EC 5.6.2.5 created 2024 (EC 3.6.4.13 created 2009, part incorporated 2024)

[References]
  Rozen F et al. Bidirectional RNA helicase activity of eucaryotic translation initiation factors 4A and 4F. Mol Cell Biol 10:1134-44 (1990) PMID:2304461
  Kim HD et al. The sen1(+) gene of Schizosaccharomyces pombe, a homologue of budding yeast SEN1, encodes an RNA and DNA helicase. Biochemistry 38:14697-710 (1999) PMID:10545196
  Bhattacharya A et al. Characterization of the biochemical properties of the human Upf1 gene product that is involved in nonsense-mediated mRNA decay. RNA 6:1226-35 (2000) PMID:10999600
  Lee CG. RH70, a bidirectional RNA helicase, co-purifies with U1snRNP. J Biol Chem 277:39679-83 (2002) PMID:12193588
  Gregersen LH et al. MOV10 Is a 5' to 3' RNA helicase contributing to UPF1 mRNA target degradation by translocation along 3' UTRs. Mol Cell 54:573-85 (2014) PMID:24726324
  Jang KJ et al. A high ATP concentration enhances the cooperative translocation of the SARS coronavirus helicase nsP13 in the unwinding of duplex RNA. Sci Rep 10:4481 (2020) PMID:32161317
